Pathway figure: Known and speculated roles of NADPH oxidase (Nox) and ROS in G-protein-coupled receptor (GPCR) transactivation of epidermal growth factor receptor (EGFR)
Paper: GPCR transactivation signalling in vascular smooth muscle cells: role of NADPH oxidases and reactive oxygen species. Raafat Mohamed, et al. Vasc Biol. 2019;1(1):R1-R11. PMC7439842, F1
Automatic matches of the figure's words to Homo sapiens gene names (unchecked): EGF, EGFR, SRC

Caption: Schematic representation of known and speculated roles of NADPH oxidase (Nox) and ROS in G-protein-coupled receptor (GPCR) transactivation of epidermal growth factor receptor (EGFR). GPCR transactivation of EGFR occurs via an increase in intracellular reactive oxygen species (ROS) which in turn (1) activate matrix metalloproteinase (MMP) that cleaves heparin-binding EGF-like growth factor (pro-HB-EGF) and release the EGF ligand leading to EGFR activation and subsequently phosphorylation of downstream intermediate extracellular signal-regulated kinase1/2 (ERK1/2). GPCR stimulation of ROS activates the EGFR (2) via Src-dependent pathway and (3) through inhibition of protein tyrosine phosphatases (PTPs).
